# References for The Plant Photosystem I Supercomplex (PSI) Family (TC 5.B.4)

Amunts, A., O. Drory, and N. Nelson. (2007). The structure of a plant photosystem I supercomplex at 3.4 Å resolution. Nature 447: 58-63.
Beck, J., J.N. Lohscheider, S. Albert, U. Andersson, K.W. Mendgen, M.C. Rojas-Stütz, I. Adamska, and D. Funck. (2017). Small One-Helix Proteins Are Essential for Photosynthesis in Arabidopsis. Front Plant Sci 8: 7.
Ben-Shem, A., F. Frolow, and N. Nelson. (2003). Crystal structure of plant photosystem I. Nature 426: 630-635.
Cao, P., X. Pan, X. Su, Z. Liu, and M. Li. (2020). Assembly of eukaryotic photosystem II with diverse light-harvesting antennas. Curr. Opin. Struct. Biol. 63: 49-57.
Caspy, I. and N. Nelson. (2018). Structure of the plant photosystem I. Biochem Soc Trans 46: 285-294.
Li, X., G. Yang, X. Yuan, F. Wu, W. Wang, J.R. Shen, T. Kuang, and X. Qin. (2022). Structural elucidation of vascular plant photosystem I and its functional implications. Funct Plant Biol 49: 432-443.
Naschberger, A., L. Mosebach, V. Tobiasson, S. Kuhlgert, M. Scholz, A. Perez-Boerema, T.T.H. Ho, A. Vidal-Meireles, Y. Takahashi, M. Hippler, and A. Amunts. (2022). Algal photosystem I dimer and high-resolution model of PSI-plastocyanin complex. Nat Plants 8: 1191-1201.
Niroomand, H., D. Mukherjee, and B. Khomami. (2017). Tuning the photoexcitation response of cyanobacterial Photosystem I via reconstitution into Proteoliposomes. Sci Rep 7: 2492.
Qin, X., X. Pi, W. Wang, G. Han, L. Zhu, M. Liu, L. Cheng, J.R. Shen, T. Kuang, and S.F. Sui. (2019). Structure of a green algal photosystem I in complex with a large number of light-harvesting complex I subunits. Nat Plants 5: 263-272.
Xu, C., Q. Zhu, J.H. Chen, L. Shen, X. Yi, Z. Huang, W. Wang, M. Chen, T. Kuang, J.R. Shen, X. Zhang, and G. Han. (2021). A unique photosystem I reaction center from a chlorophyll d-containing cyanobacterium Acaryochloris marina. J Integr Plant Biol 63: 1740-1752.
You, X., X. Zhang, J. Cheng, Y. Xiao, J. Ma, S. Sun, X. Zhang, H.W. Wang, and S.F. Sui. (2023). In situ structure of the red algal phycobilisome-PSII-PSI-LHC megacomplex. Nature 616: 199-206.